FES (feline sarcoma oncogene)
Signalling relations curated in SPIKE. Organism: Homo sapiens.

- Upstream: JAK3 activates (+) FES by phosphorylation [Jiang 2001, PMID 11160325]
- Upstream: JAK1 activates (+) FES by phosphorylation [Jiang 2001, PMID 11160325]
- Upstream: SPI1 regulates (effect not stated) FES by transcription regulation [Heydemann 1996, PMID 8657143]
- Downstream: FES activates (+) IRS2 by phosphorylation [Jiang 2000, PMID 10856136]
- Downstream: FES activates (+) IRS1 by phosphorylation [Jiang 2000, PMID 10856136]
- Interacts with: EGFR [PMID 16273093]; DPYSL5 (IP) [PMID 16189514]; STAT3 (IP) [PMID 16189514]; GTF2E2 [PMID 18046454]; RASA1 (IP) [PMID 16189514]; CSF2RB [PMID 7682176]; JAK1 [PMID 11160325]; PSMD13 (IP) [PMID 17353931]; IL4R [PMID 7518439]; IL6ST [PMID 7538109]; EZR [PMID 18046454]; ATXN1 (Y2H) [PMID 16713569]